Candidate Homo sapiens genes, from OCR of the figure and alias matching: CSF2RA, IL4, IL4R, STAT6

Caption: Flow diagram illustrating the main idea of this study. Activation of signal transducer and activator of transcription 6 (STAT6) signaling in CD11b+ cells increases the secretion of IL-4, promotes differentiation to M2 myeloid cell, and suppresses M1 polarization. M2 myeloid cells promote cancer cell proliferation and interleukin (IL)-4 secretion in tumor cells, which creates a positive feedback loop. IL-4 binding to the IL-4 receptor begins the next positive feedback loop. The black arrow indicates the promotive effect, and the red line indicates the suppressive effect. CD11b+ cells are represented by the red cells among the tumor cells.
Paper: Activation of the IL-4/STAT6 Signaling Pathway Promotes Lung Cancer Progression by Increasing M2 Myeloid Cells. Cuiping Fu, et al. Front Immunol. 2019;10:2638. PMC6863933, Figure 9
Pathway figure: Flow diagram illustrating the main idea of this study
